Candidate Homo sapiens genes, from OCR of the figure and alias matching: TLR4, MYD88, NLRP3, IL16

Caption: Schema of the signaling pathway involved in HSP60-mediated NLRP3 inflammasome activation and subsequent IL-1β production. After MSU crystal stimulation, the secretion of HSP60 to the extracellular level is greatly increased, which activates the signaling pathway and promotes the transcription of IL-1β and NLRP3. MSU crystal treatment also leads to a large amount of HSP60 aggregation in mitochondria, causing mitochondrial dysfunction, thereby activating NLRP3 inflammasome and promoting IL-1β precursor processing and ultimately leading to IL-1β release and inflammatory response.
Paper: HSP60 Regulates Monosodium Urate Crystal-Induced Inflammation by Activating the TLR4-NF-κB-MyD88 Signaling Pathway and Disrupting Mitochondrial Function. Qiushi Huang, et al. Oxid Med Cell Longev. 2020;2020:8706898. PMC7791970, Figure 7
Pathway figure: Schema of the signaling pathway involved in HSP60-mediated NLRP3 inflammasome activation and subsequent IL-1B production
